Organism: Vibrio fischeri ES114
Source: RegPrecise 3
Regulator type: Transcription factor
Regulation mode: repressor
Size: 6 genes in 1 operons
Method: comparative genomics reconstruction; positions are relative to the first gene's start codon

Regulated operons:
Operon phnS2-PF01663-phnU2-phnV2-phnT2-COG0560
  Site: TTATTGATGTAGTCCAAAAG at -31 (score 4.7)
  phnS2 (VF_A1087): 2-aminoethylphosphonate ABC transporter, periplasmic binding component (TC 3.A.1.9.1)
  PF01663 (VF_A1088): type I phosphodiesterase
  phnU2 (VF_A1089): 2-aminoethylphosphonate ABC transporter, permease protein I (TC 3.A.1.9.1)
  phnV2 (VF_A1090): 2-aminoethylphosphonate ABC transporter, permease protein II (TC 3.A.1.9.1)
  phnT2 (VF_A1091): 2-aminoethylphosphonate ABC transporter, ATP-binding protein (TC 3.A.1.9.1)
  COG0560 (VF_A1092): Phosphoserine phosphatase (EC 3.1.3.3)

Regulon: PhnR regulon
Biological process: Phosphonate utilization; 2-aminoethylphosphonate utilization
Regulator family: GntR/Others
Regulator locus tag: VF_1530
Regulog: PhnR - Vibrionales
